# acetyl-CoA:glyoxylate C-acetyltransferase (thioester-hydrolysing, carboxymethyl-forming)
KEGG reaction R00472
Also called: L-malate glyoxylate-lyase (CoA-acetylating)

[Equation]
(S)-Malate + CoA <=> Acetyl-CoA + H2O + Glyoxylate

[Compounds]
  H2O (C00001, H2O)
  CoA (C00010, C21H36N7O16P3S)
  Acetyl-CoA (C00024, C23H38N7O17P3S)
  Glyoxylate (C00048, C2H2O3)
  (S)-Malate (C00149, C4H6O5)

[Substrate-product pairs]
  CoA / Acetyl-CoA (RC00004)
  Glyoxylate / (S)-Malate (RC00308)
  Acetyl-CoA / (S)-Malate (RC02747)

[Pathways]
  Pyruvate metabolism (map00620)
  Glyoxylate and dicarboxylate metabolism (map00630)
  Metabolic pathways (map01100)
  Biosynthesis of secondary metabolites (map01110)
  Microbial metabolism in diverse environments (map01120)
  Carbon metabolism (map01200)

[Modules]
  Glyoxylate cycle (M00012)

[Enzymes]
  4.1.3.3 N-acetylneuraminate lyase (EC 2.3.3.9)

[Orthologs]
  malate synthase (aceB, glcB, K01638): budding yeast DAL7, MLS1; Arabidopsis MLS; E. coli glcB, aceB

[Cross-references]
  RHEA: 18184
